hydrolyzed zearalenone + H(+) = decarboxylated hydrolyzed zearalenone + CO2
Rhea reaction RHEA:79259

Left side:
- hydrolyzed zearalenone [(S,E)-2,4-dihydroxy-6-(10-hydroxy-6-oxoundec-1-en-1-yl)benzoate]: CHEBI:229751; formula C18H23O6, charge -1; SMILES C[C@H](O)CCCC(=O)CCC/C=C/c1cc(O)cc(O)c1C(=O)[O-]
- H(+) [hydron]: CHEBI:15378; formula H, charge 1; SMILES [H+]
Right side:
- decarboxylated hydrolyzed zearalenone [(S,E)-1-(3,5-dihydroxyphenyl)-10-hydroxyundec-1-en-6-one]: CHEBI:229752; formula C17H24O4, charge 0; SMILES C[C@H](O)CCCC(=O)CCC/C=C/c1cc(O)cc(O)c1
- CO2 [carbon dioxide]: CHEBI:16526; formula CO2, charge 0; SMILES O=C=O
Reaction SMILES (left to right): C[C@H](O)CCCC(=O)CCC/C=C/C1=C(C(=O)[O-])C(O)=CC(O)=C1.[H+]>>C[C@H](O)CCCC(=O)CCC/C=C/C1=CC(O)=CC(O)=C1.O=C=O
Status: approved, chemically balanced.
Comment: This reaction can occur spontaneously.

Literature: PMID:31137857, PMID:38449531, PMID:28695844
